Pathway figure: Cytokine‐ and chemokine‐induced inflammatory colorectal tumor microenvironment: Emerging avenue for targeted therapy
Paper: Cytokine‐ and chemokine‐induced inflammatory colorectal tumor microenvironment: Emerging avenue for targeted therapy. Ajaz A. Bhat, et al. Cancer Commun (Lond). 2022 Aug;42(8):689-715. PMC9395317, F4
Automatic matches of the figure's words to Homo sapiens gene names (unchecked): HGF, EGF, SRC, RHOA, CXCL12, CCL2, GSK3B, TAM, GRB2, IL10, APC, CTNNB1, PDK1, PDK2, IL18, TAB1, TAB2, SMAD2, SMAD3, SMAD4, CXCR4, MMP9, STAT3, CDH1, CDH2

Caption: The complex network in the TME orchestrates EMT. CRC stromal cells such as Tregs, TAMs, MDSCs, CAFs, and neutrophils secrete various cytokines and chemokines into the surrounding environment. These soluble factors activate diverse signaling pathways, including Ras/Raf/ERK, PI3K/AKT, TGF/SMAD, JAK/STAT, Integrin/FAK, and Wnt/GSK/β‐catenin. Activation of these signaling pathways induces EMT in CRC cells by promoting a transcriptional program that downregulates E‐cadherin and upregulates N‐cadherin, vimentin, fibronectin, and FSP1. Integrin/FAK signaling pathway activation induces cytoskeleton reorganization, a prerequisite for invasion and metastasis.Abbreviations: Tregs, regulatory T cells; TAMs, tumor‐associated macrophages; MDSCs, myeloid‐derived suppressor cells; CAFs, cancer‐associated fibroblasts; EMT, epithelial to mesenchymal transition; CRC, colorectal cancer; FSP1, ferroptosis suppressor protein 1; Ras/Raf/ERK, rat sarcoma virus/ rapidly accelerated fibrosarcoma/ extracellular signal‐regulated kinases; PI3K/AKT, phosphoinositide 3‐kinases/ protein kinase B; TGF/SMAD, transforming growth factor/ mothers against decapentaplegic homolog 1; JAK/STAT, Janus kinase‐signal transducer and activator of transcription
